Organism: Escherichia coli str. K-12 substr. MG1655
Source: Abasy Atlas

Activated targets (8):
- gadA (b3517), glutamate decarboxylase A subunit: strong evidence
- gadB (b1493), glutamate decarboxylase B subunit: strong evidence
- gadC (b1492), glutamic acid:4-aminobutyrate antiporter: strong evidence
- adiA (b4117), Adi: strong evidence
- gadX (b3516), GadX DNA-binding transcriptional dual regulator: strong evidence
- gltB (b3212), glutamate synthase, large subunit: strong evidence
- gltD (b3213), glutamate synthase, small subunit: strong evidence
- gltF (b3214), periplasmic protein: strong evidence

Regulon: adiY regulon
Regulator gene: b4116, DNA-binding transcriptional activator AdiY
